MNXR183984: 3,8-divinyl protochlorophyllide a 8-vinyl-reductase (ferredoxin)

Reaction: chlorophyllide a + 2 Oxidized-ferredoxins = 2 Reduced-ferredoxins
Not balanced or not checked.
Compounds:
- chlorophyllide a (MNXM1108183; chebi:16900), C35H34MgN4O5, charge 0, SMILES C=CC1=C2C=C3C(C)=C(CC)C4=[N+]3[Mg-2]35N2C(=C1C)C=C1[C@@H](C)[C@H](CCC(=O)O)C(=[N+]13)C1=C2C(=C(C)C(=C4)N25)C(=O)[C@@H]1C(=O)OC
- Oxidized-ferredoxins (MNXM588581; seedM:cpd27757), Fe2S2*8, charge 6, SMILES [*][*][Fe+3]1([*][*])S[Fe+3]([*][*])([*][*])S1
- Reduced-ferredoxins (MNXM681091; seedM:cpd28082), Fe2S2*8, charge 5, SMILES [*][*][Fe+2]1([*][*])S[Fe+3]([*][*])([*][*])S1
EC numbers: 1.3.7.13 (3,8-divinyl protochlorophyllide a 8-vinyl-reductase (ferredoxin))

The same reaction in each source database:
- ModelSEED rxn41329: Chlorophyllide + 2 Oxidized-ferredoxins = 2 H+ + 2 Reduced-ferredoxins
